Curated chemical-gene interactions, Comparative Toxicogenomics Database
Organism: Oreochromis niloticus

Interactions in context:
- [Fenthion co-treated with the compound] results in decreased activity of ACHE protein (PMID 24497177)

Effects on cell and tissue processes:
- [Fenthion co-treated with the compound] results in increased lipid oxidation, in Brain (PMID 24497177)

Compound: Piperonyl Butoxide (MeSH D010882)
